# Ceramide synthase subunit LIP1 (LIP1, SCY_4480, UniProt A6ZN14)

Organism: Saccharomyces cerevisiae S288C
General function: lipid metabolic process
Specific function: Component of the ceramide synthase complex required for synthesis of ceramides.

## Reactions
Phytosphingosine + hexacosanoyl-CoA => hydron + Coenzyme A + N-hexacosanoyl-C20-4-hydroxysphinganine
Phytosphingosine + Tetracosanoyl-CoA => hydron + Coenzyme A + N-Tetracosanoylphytosphingosine
Phytosphingosine + Docosanoyl-CoA => hydron + Coenzyme A + Cer 18:0;3/22:0;0
stearoyl-CoA + Phytosphingosine => Coenzyme A + hydron + N-stearoylphytosphingosine
Eicosanoyl-CoA + Phytosphingosine => hydron + Coenzyme A + N-icosanoylphytosphingosine

## Pathways
Biosynthesis of unsaturated fatty acids (PW002403); Biosynthesis of unsaturated fatty acids (docosanoyl) (PW002408); Biosynthesis of unsaturated fatty acids (icosanoyl) (PW002434); Biosynthesis of unsaturated fatty acids (stearoyl) (PW002435); Biosynthesis of unsaturated fatty acids (tetracosanoyl-CoA) (PW002404); Biosynthesis of unsaturated fatty acids (ec01040)

## Metabolites
Coenzyme A; Phytosphingosine; hexacosanoyl-CoA; stearoyl-CoA; hydron; Tetracosanoyl-CoA; N-Tetracosanoylphytosphingosine; Cer 18:0;3/22:0;0; Eicosanoyl-CoA; Docosanoyl-CoA; N-hexacosanoyl-C20-4-hydroxysphinganine; N-stearoylphytosphingosine; N-icosanoylphytosphingosine

## Gene Ontology
Function: integral component of membrane; endoplasmic reticulum membrane; lipid metabolic process